Organism: Homo sapiens
Type: enzyme
EC: 2.4.1.69, 2.4.1.344
Location: Single-pass type II membrane protein; Golgi apparatus; Golgi stack membrane
General function: Involved in galactoside 2-alpha-L-fucosyltransferase activity
Specific function: Creates a soluble precursor oligosaccharide FuC-alpha ((1,2)Galbeta-) called the H antigen which is an essential substrate for the final step in the soluble A and B antigen synthesis pathway. H and Se enzymes fucosylate the same acceptor substrates but exhibit different Km values.
Domains: Glyco_transf_11 (PF01531)

Reactions
GDP-L-fucose + beta-D-galactosyl-(1->3)-N-acetyl-beta-D-glucosaminyl-(1->3)-beta-D-galactosyl-(1->4)-beta-D-glucosyl-(1<->1)-ceramide = Guanosine diphosphate + alpha-L-fucosyl-(1->2)-beta-D-galactosyl-(1->3)-N-acetyl-beta-D-glucosaminyl-(1->3)-beta-D-galactosyl-(1->4)-beta-D-glucosyl-(1<->1)-ceramide (experimental data)
GDP-L-fucose + Galactosylgloboside = GDP+Globo-H (experimental data; R05968)
GDP-L-fucose + Paragloboside = GDP+IV2Fuc-nLc4Cer (experimental data; R06024)
GDP-L-fucose + nLc5Cer = GDP+Type II B antigen (experimental data; R06027)
GDP-L-fucose+ = GDP+Type IIIH glycolipid (experimental data; R06031)
GDP-L-fucose + nLc6Cer = GDP+VI2Fuc-nLc6 (experimental data; R06035)
GDP-L-fucose+ = GDP+ (experimental data; R06041)
GDP-L-fucose + iso-nLc8Cer = GDP+Monofucosyllactoisooctaosylceramide (experimental data; R06085)
GDP-L-fucose + Monofucosyllactoisooctaosylceramide = GDP+ (experimental data; R06086)
GDP-L-fucose + Lc4Cer = GDP+IV2Fuc-Lc4Cer (experimental data; R06156)
GDP-L-fucose+ = GDP+Type IB glycolipid (experimental data; R06170)

Associated metabolites
GDP-L-fucose; Guanosine diphosphate

Pathways
Glycosphingolipid biosynthesis - globo and isoglobo series (map00603); Glycosphingolipid biosynthesis - lacto and neolacto series (map00601); protein glycosylation

Gene Ontology
Biological process: protein glycosylation; L-fucose catabolic process
Cellular component: Golgi cisterna membrane; integral to plasma membrane; Golgi apparatus
Component: cell part; membrane; organelle; golgi apparatus; membrane-bounded organelle; intracellular membrane-bounded organelle
Function: catalytic activity; transferase activity; galactoside 2-alpha-l-fucosyltransferase activity; transferase activity, transferring glycosyl groups; transferase activity, transferring hexosyl groups; fucosyltransferase activity; alpha(1,2)-fucosyltransferase activity
Molecular function: galactoside 2-alpha-L-fucosyltransferase activity
Process: metabolic process; primary metabolic process; carbohydrate metabolic process

References
PMID 15489334, PMID 2118655, PMID 9122901, PMID 9226185, PMID 7912436, PMID 9299444

Protein: Galactoside 2-alpha-L-fucosyltransferase 1 (gene FUT1, UniProt P19526, HMDBP00467, locus 19q13.3); also called Alpha(1,2)FT 1, Blood group H alpha 2-fucosyltransferase, Fucosyltransferase 1, GDP-L-fucose:beta-D-galactoside 2-alpha-L-fucosyltransferase 1